SGPP2 (Homo sapiens): relations recorded in HumanCyc
These relations were computed from reaction records, so a cited paper may support only one of the underlying steps.

SGPP2 catalyses a step that precedes the step catalysed by CERS3 [PMID 22038835].